FOL3 (SGD:S000004719)
GO-CAM causal activity model. Organism: Saccharomyces cerevisiae S288C.

Annotated activities:
- FOL3 has dihydrofolate synthase activity [mutant phenotype: PMID 11731153]
- FOL3 acts in folic acid-containing compound biosynthetic process [mutant phenotype: PMID 11731153]
Other statements:
- FOL3 (located in cytoplasm) [high throughput direct assay: PMID 14562095]